3',4',5,6-Tetrahydroxy-3,7-dimethoxyflavone (cpd02790) in ModelSEED biochemistry

formula C17H13O8, charge -1, mass 346.0; SMILES COc1cc2oc(-c3ccc(O)c(O)c3)c(OC)c(=O)c2c([O-])c1O; InChIKey WGWGXVOAFMLMJZ-UHFFFAOYSA-M

Synonyms: 2-(3,4-dihydroxyphenyl)-6-hydroxy-3,7-dimethoxy-4-oxo-4H-chromen-5-olate; 3,7-di-methylquercetagetin; 3,7-dimethylquercetagetin; Tomentin

KEGG C04581; MetaCyc CPD-10527; ChEBI 77769

Formed in:
- O2 + 2-Oxoglutarate + 3,7-Di-O-methylquercetin => CO2 + Succinate + H+ + 3',4',5,6-Tetrahydroxy-3,7-dimethoxyflavone (rxn40561, EC 1.14.11.-)
Consumed in:
- S-Adenosyl-L-methionine + 3',4',5,6-Tetrahydroxy-3,7-dimethoxyflavone <=> S-Adenosyl-homocysteine + 3',4',5-Trihydroxy-3,6,7-trimethoxyflavone (rxn03105, EC 2.1.1.84)
- S-Adenosyl-L-methionine + 3',4',5,6-Tetrahydroxy-3,7-dimethoxyflavone <=> S-Adenosyl-homocysteine + H+ + Chrysosplenol C (rxn25854)
- S-Adenosyl-L-methionine + 3',4',5,6-Tetrahydroxy-3,7-dimethoxyflavone <=> S-Adenosyl-homocysteine + H+ + Oxyayanin B (rxn46902)